Candidate Homo sapiens genes, from OCR of the figure and alias matching: PAEP

Caption: Pathway analysis of sugar beet under salt stress. The proposed metabolic pathways are based on the Kyoto Encyclopedia of Genes and Genomes (KEGG) database of metabolic pathways. The metabolites, written in bold, were detected in this study. Omitted metabolic processes are represented by dashed lines. The small icons represent the genes, while the large icons represent the metabolites. The orange and red colors indicate upregulated expression on days 1 and 7, while the light blue and dark blue colors indicates downregulated expression on days 1 and 7, respectively
Paper: Transcriptomic and metabolomic analyses reveal mechanisms of adaptation to salinity in which carbon and nitrogen metabolism is altered in sugar beet roots. Lei Liu, et al. BMC Plant Biol. 2020;20:138. PMC7118825, F9
Pathway figure: Sugar beet under salt stress
